ModelSEED biochemistry: EC 5.3.2

15 reactions.

rxn02788 | R03966 | 2-Hydroxymuconate <=> 4-Oxalocrotonate | EC 5.3.2.-, 5.3.2.6; dG'0 -3.9 +/- 0.2 kcal/mol (eQuilibrator); KEGG R03966; BiGG 4OT
rxn02885 | R04134 | 2-Oxohept-3-enedioate <=> 2-Hydroxyhepta-2,4-dienedioate | EC 5.3.2.M1, 5.3.3.-; dG'0 3.9 +/- 0.2 kcal/mol (eQuilibrator); KEGG R04134; MetaCyc RXN1K-87; BiGG HHDDI, R04134; also called 2-hydroxyhepta-2,4-diene-1,7-dioate isomerase
rxn03690 | 2-Hydroxy-5-methyl-cis,cis-muconate 2-Oxo-5-methyl-cis-muconate isomerase | 2-Hydroxy-5-methyl-cis,cis-muconate <=> 2-Oxo-5-methyl-cis-muconate | EC 5.3.2.-; dG'0 -3.0 +/- 0.4 kcal/mol (eQuilibrator); KEGG R05389; BiGG 4OT2; also called 2-Hydroxy-5-methyl-cis,cis-muconate 2-Oxo-5-methyl-cis-muconate; 4-oxalocrotonate tautomerase (pXylene); isomerase
rxn24985 | 4-oxalocrotonate tautomerase | (2Z)-5-oxohex-2-enedioate <=> 2-Hydroxymuconate | EC 5.3.2.-; dG'0 3.9 +/- 0.2 kcal/mol (eQuilibrator); MetaCyc RXN-8529
rxn25191 | 2-oxalocrotonate tautomerase | 2-Hydroxymuconate <=> (3Z)-2-oxohex-3-enedioate | EC 5.3.2.-; dG'0 -3.9 +/- 0.2 kcal/mol (eQuilibrator); MetaCyc RXN-8844; Rhea 32207, 32208, 32209, 32210
rxn37160 | RXN-12354.c | 4-Oxalocrotonate <=> (3E)-2-oxohex-3-enedioate | EC 5.3.2.-; dG'0 0.0 +/- 0.0 kcal/mol (eQuilibrator); MetaCyc RXN-12354
rxn45040 | unnamed reaction | cis,cis-2,4-Dihydroxy-5-methyl-6-oxo-2,4-hexadienoate <=> 4-hydroxy-2-keto-5-methyl-6-oxo-3-hexenoate | EC 5.3.2.-; dG'0 -3.1 +/- 0.4 kcal/mol (eQuilibrator); MetaCyc RXN-17165
rxn01004 | Phenylpyruvate keto-enol-isomerase | Phenylpyruvate <=> enol-Phenylpyruvate | EC 5.3.2.1; dG'0 1.4 +/- 0.0 kcal/mol (openTECR); KEGG R01378; MetaCyc PHENYLPYRUVATE-TAUTOMERASE-RXN; also called phenylpyruvate tautomerase; phenylpyruvic keto-enol isomerase
rxn02397 | 3-(4-Hydroxyphenyl)pyruvate keto-enol-isomerase | p-hydroxyphenylpyruvate <=> 4-Hydroxy-enol-phenylpyruvate | EC 5.3.2.1; KEGG R03342; MetaCyc RXN-19491
rxn00266 | Oxaloacetate keto-enol-isomerase | Oxaloacetate <=> enol-Oxaloacetate | EC 5.3.2.2; dG'0 1.4 +/- 0.0 kcal/mol (openTECR); KEGG R00363; MetaCyc OXALOACETATE-TAUTOMERASE-RXN; also called oxalacetic keto-enol isomerase; oxaloacetate tautomerase
rxn16742 | dTDP-4-dehydro-6-deoxy-alpha-D-glucopyranose:dTDP-3-dehydro-6-deoxy-alpha-D-galactopyranose isomerase | dTDP-4-oxo-6-deoxy-D-glucose <=> dTDP-3-dehydro-6-deoxy-alpha-D-galactopyranose | EC 5.3.2.3; dG'0 -3.0 +/- 0.5 kcal/mol (eQuilibrator); KEGG R09904; MetaCyc RXN-12839; Rhea 31835, 31836, 31837, 31838; also called FdtA; TDP-4-oxo-6-deoxy-alpha-D-glucose-3,4-oxoisomerase (dTDP-3-dehydro-6-deoxy-alpha-D-galactopyranose-forming); TDP-6-deoxy-hex-4-ulose isomerase; dTDP-6-deoxy-hex-4-ulose isomerase
rxn03806 | dTDP-4-dehydro-6-deoxy-alpha-D-glucopyranose:dTDP-3-dehydro-6-deoxy-alpha-D-glucopyranose isomerase | dTDP-4-oxo-6-deoxy-D-glucose <=> dTDP-3-oxo-6-deoxy-alpha-D-glucose | EC 5.3.2.4; dG'0 -3.0 +/- 0.5 kcal/mol (eQuilibrator); KEGG R06424; MetaCyc RXN-12840; Rhea 31839, 31840, 31841, 31842; also called TDP-4-keto-6-deoxy-D-glucose-3,4-ketoisomerase (ambiguous); TDP-4-oxo-6-deoxy-alpha-D-glucose-3,4-oxoisomerase (dTDP-3-dehydro-6-deoxy-alpha-D-glucopyranose-forming); Tyl1a; dTDP-4-keto-6-deoxy-D-glucose-3,4-ketoisomerase (ambiguous)
rxn43894 | unnamed reaction | (2Z)-2-hydroxypenta-2,4-dienoate <=> (3E)-2-oxopent-3-enoate | EC 5.3.2.6; dG'0 -4.5 +/- 0.4 kcal/mol (eQuilibrator); MetaCyc RXN-13459
rxn16551 | 1,5-anhydro-4-deoxy-D-glycero-hex-3-en-2-ulose Delta3-Delta1-isomerase | 1,5-Anhydro-4-deoxy-D-glycero-hex-3-en-2-ulose <=> 1,5-Anhydro-4-deoxy-D-glycero-hex-1-en-3-ulose | EC 5.3.2.7, 5.3.3.15; dG'0 0.0 +/- 0.0 kcal/mol (eQuilibrator); KEGG R09705; MetaCyc 5.3.3.15-RXN; Rhea 22568, 22569, 22570, 22571; also called 1,5-anhydro-D-glycero-hex-3-en-2-ulose tautomerase; APM tautomerase; APTM; ascopyrone P tautomerase
rxn16552 | 4-oxalomesaconate keto-enol-isomerase | 4-Oxalomesaconate <=> 4-Carboxy-2-hydroxy-cis,cis-muconate | EC 5.3.2.8, 5.3.3.16; dG'0 3.9 +/- 0.2 kcal/mol (eQuilibrator); KEGG R07839, R09706; MetaCyc RXN-9983; also called 4-oxalomesaconate keto---enol-isomerase; 4-oxalomesaconate tautomerase; GalD